Organism: Homo sapiens

Regulation collected from pathway and interaction resources:
1. GATA3 (Trans-acting T-cell-specific transcription factor GATA-3) induces transcription of [this gene product] [HTRI, HTRIdb, DoRothEA confidence D; PMID 19559773]

Intercellular roles and location: ecm, intracellular, receptor, secreted, transmembrane

Target: PDGFRL
Identifier: Q15198
Protein name: Platelet-derived growth factor receptor-like protein